Mechanistic illustration of the involvement of F
Is Fusobacterium nucleatum the key mediator between oral infections and systemic diseases? Mechanistic insights and therapeutic implications. Gautham Siddarth Ragunagam, et al. Gut Microbes. 2026 Jun 30;18(1). PMC13327354, F5

Mechanistic illustration of the involvement of F. nucleatum in neurodegenerative diseases: LPS of F. nucleatum activates the TLR4 signaling pathway in neuronal and glial cells, initiating the MyD88-NF-κB signaling cascade and the NLRP3 inflammasome activation pathway. This leads to increased production of ROS and proinflammatory cytokines (IL-6, IL-1β, and TNF-α). The resulting neuroinflammatory environment promotes the accumulation of amyloid-β plaques and tau protein hyperphosphorylation, leading to synaptic dysfunction, impaired neuronal communication, and cognitive function, thereby contributing to AD. Concurrently, the NLRP3-mediated inflammatory response activates the neuroinflammatory reactions and contributes to the pathophysiology of PD

Text mining of the figure suggests these Homo sapiens genes: TLR4, MYD88, TNF, IL6, NLRP3
